A KEGG ortholog group

Functional classification:
- KEGG Orthology (KO) > Brite Hierarchies > Protein families: genetic information processing > Transcription factors
- KEGG Orthology (KO) > Brite Hierarchies > Protein families: genetic information processing > Transcription machinery
- Transcription factors > Eukaryotic type > Zinc finger > Cys2His2 others
- Transcription machinery > Eukaryotic type > RNA polymerase III system > Basal transcription factors > TFIIIA

This ortholog is general transcription factor IIIA.
KEGG ortholog K09191
Symbol: GTF3A

Genes in model organisms:
- Homo sapiens (human): GTF3A
- Mus musculus (house mouse): Gtf3a
- Drosophila melanogaster (fruit fly): CG9609
- Saccharomyces cerevisiae (budding yeast): PZF1
- Arabidopsis thaliana (thale cress): TFIIIA
- Rattus norvegicus (rat): Gtf3a
- Danio rerio (zebrafish): gtf3ab, gtf3aa, 42sp43
- Schizosaccharomyces pombe (fission yeast): sfc2
- Oryza sativa japonica (Japanese rice): 4328076, 4337652

References:
- Arakawa H et al. Molecular cloning, characterization, and chromosomal mapping of a novel human gene (GTF3A) that is highly homologous to Xenopus transcription factor IIIA. Cytogenet Cell Genet 70:235-8 (1995) PMID:7789179
